DNAJC6 (Homo sapiens): relations recorded in Comparative Toxicogenomics Database
This database curates links between chemicals and genes. Its gene-to-gene pairs are inferred by rule, often only because both genes are linked to the same chemical, so the cited papers may not show a direct effect.

DNAJC6 has its expression controlled by NOG [PMID 27188386]; TGFB1 [PMID 30165855].
DNAJC6 is affected by 17beta-estradiol [PMID 30165855]; 4,4'-sulfonyldiphenol [PMID 31601247]; Arsenic [PMID 25304211]; FR900359 [PMID 37730182]; N(alpha)-methyl-L-tryptophan [PMID 31054353]; S-(1,2-dichlorovinyl)-L-cysteine [PMID 35811015]; Silver [PMID 26551752]; arsenite(3-) [PMID 23974009]; benzo[a]pyrene [PMID 27901495]; benzo[a]pyrene diol epoxide I [PMID 19150397]; bisphenol A [PMID 31601247]; carbamazepine [PMID 24752500]; chenodeoxycholic acid [PMID 32152650]; coumarin [PMID 35688186]; cyclosporin A [PMID 27989131, 32152650]; deoxycholic acid [PMID 32152650]; diclofenac [PMID 24752500]; dorsomorphin [PMID 27188386]; doxorubicin [PMID 29803840]; formaldehyde [PMID 23649840]; glycochenodeoxycholic acid [PMID 32152650]; glycocholic acid [PMID 32152650]; glycodeoxycholic acid [PMID 32152650]; hexadecanoic acid [PMID 28073184]; lead(0) [PMID 28903495].
DNAJC6 is affected by leflunomide [PMID 28988120]; lipopolysaccharide [PMID 35811015]; mercury dibromide [PMID 26272509, 27188386]; nefazodone [PMID 32152650]; paracetamol [PMID 29067470]; phenylmercury acetate [PMID 26272509, 27188386]; sodium arsenite [PMID 22714537, 29301061]; sunitinib [PMID 31533062]; trichostatin A [PMID 24935251, 26705709]; triclosan [PMID 34523531]; urethane [PMID 28818685]; valproic acid [PMID 23179753, 24383497, 24935251, 26272509, 27188386, 28001369].